Levorphanol
Rattus norvegicus, Comparative Toxicogenomics Database, MeSH D007981

Levorphanol binds to protein:
- Oprd1, Oprk1, Oprm1 (PMID 7562497)

Levorphanol results in decreased activity of protein:
- Ache (PMID 8961166)

Interactions in context:
- [Levorphanol binds to OPRD1 protein] which results in decreased uptake of Norepinephrine (PMID 7562497)
- [Levorphanol binds to OPRD1 protein] which results in decreased uptake of Serotonin (PMID 7562497)
- [Levorphanol binds to OPRK1 protein] which results in decreased uptake of Norepinephrine (PMID 7562497)
- [Levorphanol binds to OPRK1 protein] which results in decreased uptake of Serotonin (PMID 7562497)
- [Levorphanol binds to OPRM1 protein] which results in decreased uptake of Norepinephrine (PMID 7562497)
- [Levorphanol binds to OPRM1 protein] which results in decreased uptake of Serotonin (PMID 7562497)

Effects on cell and tissue processes:
- Levorphanol results in decreased regulation of blood pressure, in Blood Vessels (PMID 6745320)
- Levorphanol results in decreased transmission of nerve impulse, in Sympathetic Nervous System, Nerve Fibers (PMID 6745320)
- Naloxone inhibits the reaction [Levorphanol results in decreased transmission of nerve impulse], in Sympathetic Nervous System, Nerve Fibers (PMID 6745320)
